# NPC
Type: complex
Organism: Homo sapiens
Identifier: SIGNOR-C263
Members: NUP42, NUP155, TPR, NUP214, NUP62, NUP153, RANBP2, NUP98, SEC13, NUP107, RAE1, NUP160, GLE1, NUP188, NUP54, NUP93, NUP43, NUP37, NUP35, NUP210, NUP133, AHCTF1, NUP205, SEH1L, POM121, NUP88, NDC1, NUP58, NUP85, AAAS, NUP50

Curated causal relations that act on it:
- LINC complex (complex: SUN1, SYNE3, SYNE4, KASH5, SYNE1, SUN3, SUN5, SYNE2, SPAG4, SUN2) up-regulates the activity of NPC (complex) by binding.
  Evidence (PMID 28831067; Homo sapiens, HeLa cell): The NXF1:NXT1 complex and NUP153 interact with the amino terminus of SUN1  In analogy to a proposal made by Chang et al.4, Nesprins could help anchoring SUN1 near the NPC to enable it to fulfill its task in mRNA export.
- XPOT (Exportin-T) up-regulates the activity of NPC (complex) by binding.
  Evidence (PMID 9660920; Homo sapiens, HEK-293 cell): Exportin-t Is Predominantly Nuclear, Binds NPCs, and Shuttles Rapidly between Nucleus and Cytoplasm. RanGTP appears to have at least two functions in this complex. First, it stabilizes the tRNA/exportin-t interaction (see Figure 4B). Second, exportin-t apparently has to bind RanGTP for rapid exit from the nucleus . RanGTP causing a conformational change in exportin-t, which increases the affinity for export sites at the NPC. Exportin-t probably makes a direct contact to the NPC and accounts for the interactions that drive translocation of the tRNA/exportin-t/RanGTP complex out of the nucleus.
- AAAS (Aladin) is a component of NPC (complex).
  Evidence (PMID 27016207): The protein inventory of the NPC has been studied for a very diverse set of eukaryotes, including trypanosomes, fungi, plants, animals, and humans [4], [5], [6], [7], [8], [9]. In all cases, about 30 different Nups were found (Fig. 2).
- AHCTF1 (Protein ELYS) is a component of NPC (complex).
  Evidence (PMID 27016207): The protein inventory of the NPC has been studied for a very diverse set of eukaryotes, including trypanosomes, fungi, plants, animals, and humans [4], [5], [6], [7], [8], [9]. In all cases, about 30 different Nups were found (Fig. 2).
- GLE1 (mRNA export factor GLE1) is a component of NPC (complex).
  Evidence (PMID 27016207): The protein inventory of the NPC has been studied for a very diverse set of eukaryotes, including trypanosomes, fungi, plants, animals, and humans [4], [5], [6], [7], [8], [9]. In all cases, about 30 different Nups were found (Fig. 2).
- NDC1 (Nucleoporin NDC1) is a component of NPC (complex).
  Evidence (PMID 27016207): The protein inventory of the NPC has been studied for a very diverse set of eukaryotes, including trypanosomes, fungi, plants, animals, and humans [4], [5], [6], [7], [8], [9]. In all cases, about 30 different Nups were found (Fig. 2).
- NUP107 (Nuclear pore complex protein Nup107) is a component of NPC (complex).
  Evidence (PMID 27016207): The protein inventory of the NPC has been studied for a very diverse set of eukaryotes, including trypanosomes, fungi, plants, animals, and humans [4], [5], [6], [7], [8], [9]. In all cases, about 30 different Nups were found (Fig. 2).
- NUP133 (Nuclear pore complex protein Nup133) is a component of NPC (complex).
  Evidence (PMID 27016207): The protein inventory of the NPC has been studied for a very diverse set of eukaryotes, including trypanosomes, fungi, plants, animals, and humans [4], [5], [6], [7], [8], [9]. In all cases, about 30 different Nups were found (Fig. 2).
- NUP153 (Nuclear pore complex protein Nup153) is a component of NPC (complex).
  Evidence (PMID 27016207): The protein inventory of the NPC has been studied for a very diverse set of eukaryotes, including trypanosomes, fungi, plants, animals, and humans [4], [5], [6], [7], [8], [9]. In all cases, about 30 different Nups were found (Fig. 2).
- NUP155 (Nuclear pore complex protein Nup155) is a component of NPC (complex).
  Evidence (PMID 27016207): The protein inventory of the NPC has been studied for a very diverse set of eukaryotes, including trypanosomes, fungi, plants, animals, and humans [4], [5], [6], [7], [8], [9]. In all cases, about 30 different Nups were found (Fig. 2).
- NUP160 (Nuclear pore complex protein Nup160) is a component of NPC (complex).
  Evidence (PMID 27016207): The protein inventory of the NPC has been studied for a very diverse set of eukaryotes, including trypanosomes, fungi, plants, animals, and humans [4], [5], [6], [7], [8], [9]. In all cases, about 30 different Nups were found (Fig. 2).
- NUP188 (Nucleoporin NUP188) is a component of NPC (complex).
  Evidence (PMID 27016207): The protein inventory of the NPC has been studied for a very diverse set of eukaryotes, including trypanosomes, fungi, plants, animals, and humans [4], [5], [6], [7], [8], [9]. In all cases, about 30 different Nups were found (Fig. 2).
- NUP205 (Nuclear pore complex protein Nup205) is a component of NPC (complex).
  Evidence (PMID 27016207): The protein inventory of the NPC has been studied for a very diverse set of eukaryotes, including trypanosomes, fungi, plants, animals, and humans [4], [5], [6], [7], [8], [9]. In all cases, about 30 different Nups were found (Fig. 2).
- NUP210 (Nuclear pore membrane glycoprotein 210) is a component of NPC (complex).
  Evidence (PMID 27016207): The protein inventory of the NPC has been studied for a very diverse set of eukaryotes, including trypanosomes, fungi, plants, animals, and humans [4], [5], [6], [7], [8], [9]. In all cases, about 30 different Nups were found (Fig. 2).
- NUP214 (Nuclear pore complex protein Nup214) is a component of NPC (complex).
  Evidence (PMID 27016207): The protein inventory of the NPC has been studied for a very diverse set of eukaryotes, including trypanosomes, fungi, plants, animals, and humans [4], [5], [6], [7], [8], [9]. In all cases, about 30 different Nups were found (Fig. 2).
- NUP35 (Nucleoporin NUP35) is a component of NPC (complex).
  Evidence (PMID 27016207): The protein inventory of the NPC has been studied for a very diverse set of eukaryotes, including trypanosomes, fungi, plants, animals, and humans [4], [5], [6], [7], [8], [9]. In all cases, about 30 different Nups were found (Fig. 2).
- NUP37 (Nucleoporin Nup37) is a component of NPC (complex).
  Evidence (PMID 27016207): The protein inventory of the NPC has been studied for a very diverse set of eukaryotes, including trypanosomes, fungi, plants, animals, and humans [4], [5], [6], [7], [8], [9]. In all cases, about 30 different Nups were found (Fig. 2).
- NUP42 (Nucleoporin NUP42) is a component of NPC (complex).
  Evidence (PMID 27016207): The protein inventory of the NPC has been studied for a very diverse set of eukaryotes, including trypanosomes, fungi, plants, animals, and humans [4], [5], [6], [7], [8], [9]. In all cases, about 30 different Nups were found (Fig. 2).
- NUP43 (Nucleoporin Nup43) is a component of NPC (complex).
  Evidence (PMID 27016207): The protein inventory of the NPC has been studied for a very diverse set of eukaryotes, including trypanosomes, fungi, plants, animals, and humans [4], [5], [6], [7], [8], [9]. In all cases, about 30 different Nups were found (Fig. 2).
- NUP50 (Nuclear pore complex protein Nup50) is a component of NPC (complex).
  Evidence (PMID 27016207): The protein inventory of the NPC has been studied for a very diverse set of eukaryotes, including trypanosomes, fungi, plants, animals, and humans [4], [5], [6], [7], [8], [9]. In all cases, about 30 different Nups were found (Fig. 2).
- NUP54 (Nucleoporin p54) is a component of NPC (complex).
  Evidence (PMID 27016207): The protein inventory of the NPC has been studied for a very diverse set of eukaryotes, including trypanosomes, fungi, plants, animals, and humans [4], [5], [6], [7], [8], [9]. In all cases, about 30 different Nups were found (Fig. 2).
- NUP58 (Nucleoporin p58/p45) is a component of NPC (complex).
  Evidence (PMID 27016207): The protein inventory of the NPC has been studied for a very diverse set of eukaryotes, including trypanosomes, fungi, plants, animals, and humans [4], [5], [6], [7], [8], [9]. In all cases, about 30 different Nups were found (Fig. 2).
- NUP62 (Nuclear pore glycoprotein p62) is a component of NPC (complex).
  Evidence (PMID 27016207): The protein inventory of the NPC has been studied for a very diverse set of eukaryotes, including trypanosomes, fungi, plants, animals, and humans [4], [5], [6], [7], [8], [9]. In all cases, about 30 different Nups were found (Fig. 2).
- NUP85 (Nuclear pore complex protein Nup85) is a component of NPC (complex).
  Evidence (PMID 27016207): The protein inventory of the NPC has been studied for a very diverse set of eukaryotes, including trypanosomes, fungi, plants, animals, and humans [4], [5], [6], [7], [8], [9]. In all cases, about 30 different Nups were found (Fig. 2).
- NUP88 (Nuclear pore complex protein Nup88) is a component of NPC (complex).
  Evidence (PMID 27016207): The protein inventory of the NPC has been studied for a very diverse set of eukaryotes, including trypanosomes, fungi, plants, animals, and humans [4], [5], [6], [7], [8], [9]. In all cases, about 30 different Nups were found (Fig. 2).
- NUP93 (Nuclear pore complex protein Nup93) is a component of NPC (complex).
  Evidence (PMID 27016207): The protein inventory of the NPC has been studied for a very diverse set of eukaryotes, including trypanosomes, fungi, plants, animals, and humans [4], [5], [6], [7], [8], [9]. In all cases, about 30 different Nups were found (Fig. 2).
- NUP98 (Nuclear pore complex protein Nup98-Nup96) is a component of NPC (complex).
  Evidence (PMID 27016207): The protein inventory of the NPC has been studied for a very diverse set of eukaryotes, including trypanosomes, fungi, plants, animals, and humans [4], [5], [6], [7], [8], [9]. In all cases, about 30 different Nups were found (Fig. 2).
- POM121 (Nuclear envelope pore membrane protein POM 121) is a component of NPC (complex).
  Evidence (PMID 27016207): The protein inventory of the NPC has been studied for a very diverse set of eukaryotes, including trypanosomes, fungi, plants, animals, and humans [4], [5], [6], [7], [8], [9]. In all cases, about 30 different Nups were found (Fig. 2).
- RAE1 (mRNA export factor RAE1) is a component of NPC (complex).
  Evidence (PMID 27016207): The protein inventory of the NPC has been studied for a very diverse set of eukaryotes, including trypanosomes, fungi, plants, animals, and humans [4], [5], [6], [7], [8], [9]. In all cases, about 30 different Nups were found (Fig. 2).
- RANBP2 (E3 SUMO-protein ligase RanBP2) is a component of NPC (complex).
  Evidence (PMID 27016207): The protein inventory of the NPC has been studied for a very diverse set of eukaryotes, including trypanosomes, fungi, plants, animals, and humans [4], [5], [6], [7], [8], [9]. In all cases, about 30 different Nups were found (Fig. 2).
- SEC13 (Protein SEC13 homolog) is a component of NPC (complex).
  Evidence (PMID 27016207): The protein inventory of the NPC has been studied for a very diverse set of eukaryotes, including trypanosomes, fungi, plants, animals, and humans [4], [5], [6], [7], [8], [9]. In all cases, about 30 different Nups were found (Fig. 2).
- SEH1L (Nucleoporin SEH1) is a component of NPC (complex).
  Evidence (PMID 27016207): The protein inventory of the NPC has been studied for a very diverse set of eukaryotes, including trypanosomes, fungi, plants, animals, and humans [4], [5], [6], [7], [8], [9]. In all cases, about 30 different Nups were found (Fig. 2).
- TPR (Nucleoprotein TPR) is a component of NPC (complex).
  Evidence (PMID 27016207): The protein inventory of the NPC has been studied for a very diverse set of eukaryotes, including trypanosomes, fungi, plants, animals, and humans [4], [5], [6], [7], [8], [9]. In all cases, about 30 different Nups were found (Fig. 2).